Pathway figure: Mechanisms of ferroptosis and its role in alzheimer’s disease
Paper: The mechanisms of ferroptosis and its role in alzheimer’s disease. Hongyue Ma, et al. Front Mol Biosci. 2022;9:965064. PMC9459389, F3
Automatic matches of the figure's words to Homo sapiens gene names (unchecked): LPCAT3, GPX4, GLS, FURIN, GSK3B, CAT, SLC7A11
Automatic matches of the figure's words to Mus musculus gene names (unchecked): Lpcat3, Gpx4, Gls, Furin, Ty, oh, Gsk3b, Cat, Slc7a11

Caption: Schematic representation of ferroptosis regulation of Alzheimer’s disease. In AD, APP is first cleaved by β-secretase, and neurotoxic Aβ is produced. Abnormal phosphorylation of the tau protein can lead to increased APP and Aβ40 aggregation. Fe2+ enhances β-secretase activity by reducing furin protein expression, thereby increasing Aβ production through the amyloidosis pathway. Aβ1-42 directly induces down-regulation of FPN. Increased intracellular liberation of Fe2+ activates the ferroptosis pathway. Aβ can decrease levels of GPX4 and elevate levels of ferritin. Excessive iron in neurons can lead to tau hyperphosphorylation and NFT formation through the GSK-3β kinase pathway.
